One subsystem of Koduru2022 - Lactococcus lactis subsp. cremoris NZ9000 (BioModels MODEL2210190009), a genome-scale metabolic model of Lactococcus cremoris subsp. cremoris NZ9000: 3 reactions and 8 genes.

1. CDP ribitol phosphoribitoltransferase 25 units with ribitol P, EC 2.7.8.14
   25 CDPribitol + Undecaprenyl diphospho N acetylglucosamine N acetylmannosamine glycerolphosphate -> 25 CMP + 25 H + undecaprenyl teichoic acid with ribitol  (cytoplasm)
   Genes: COBRAProtein145 and COBRAProtein146 and COBRAProtein147

2. D-Alanine ribitol teichoic acid ligase
   teichoic acid containing ribitol-P + 25 D-Alanine + 25 ATP -> ribitol teichoic acid (n=25) with D-Ala substitutions + 25 ADP + 25 Phosphate  (cytoplasm)
   Genes: (COBRAProtein143 and COBRAProtein167 and COBRAProtein144 and COBRAProtein168) or (COBRAProtein143 and COBRAProtein167 and COBRAProtein144 and COBRAProtein168)

3. Glucose ribitol teichoic acid ligase
   teichoic acid containing ribitol-P + 25 UDPglucose -> ribitol teichoic acid (n=25) with glucose substitutions + 25 H + 25 UDP  (cytoplasm)
   Genes: COBRAProtein619 or COBRAProtein619

Subsystem: Wall teichoic acid biosynthesis